MNXR169525: N-terminal methionine N(alpha)-acetyltransferase NatC

Reaction: N-terminal L-methionyl-L-tyrosyl-[protein] + acetyl-CoA = N-terminal N(alpha)-acetyl-L-methionyl-L-tyrosyl-[protein] + CoA
Not balanced or not checked.
Compounds:
- N-terminal L-methionyl-L-tyrosyl-[protein] (MNXM1090535; rheaG:12717)
- acetyl-CoA (MNXM1104266; chebi:57288), C23H34N7O17P3S, charge -4, SMILES CC(=O)SCCNC(=O)CCNC(=O)[C@H](O)C(C)(C)COP(=O)([O-])OP(=O)([O-])OC[C@H]1O[C@@H](N2C=NC3=C2N=CN=C3N)[C@H](O)[C@@H]1OP(=O)([O-])[O-]
- N-terminal N(alpha)-acetyl-L-methionyl-L-tyrosyl-[protein] (MNXM1090536; rheaG:12718)
- CoA (MNXM727276; chebi:57287), C21H32N7O16P3S, charge -4, SMILES CC(C)(COP(=O)([O-])OP(=O)([O-])OC[C@H]1O[C@@H](N2C=NC3=C2N=CN=C3N)[C@H](O)[C@@H]1OP(=O)([O-])[O-])[C@@H](O)C(=O)NCCC(=O)NCCS
EC numbers: 2.3.1.256 (N-terminal methionine N(alpha)-acetyltransferase NatC); 2.3.1.258 (N-terminal methionine N(alpha)-acetyltransferase NatE)

The same reaction in each source database:
- Rhea 50532: N-terminal L-methionyl-L-tyrosyl-[protein] + acetyl-CoA = N-terminal N(alpha)-acetyl-L-methionyl-L-tyrosyl-[protein] + CoA + H(+)
